D-glucarate degradation in Acidovorax ebreus (strain TPSY) (Diaphorobacter sp. (strain TPSY))

Class: Carbohydrate acid metabolism

Sub-pathway: 2,5-dioxopentanoate from D-glucarate
Step 2 of 2: Probable 5-dehydro-4-deoxyglucarate dehydratase, gene Dtpsy_1793, UniProt B9MJB2, EC 4.2.1.41
  5-dehydro-4-deoxy-D-glucarate + H(+) = 2,5-dioxopentanoate + CO2 + H2O [RHEA:24608]
  Evidence for the pathway: by sequence model
